UBE2R2 (Homo sapiens): relations recorded in PhosphoSitePlus

UBE2R2 has its phosphorylation controlled by CSNK2A1 [PMID 12037680, 18669648].